(Gal)4 (GalNAc)1 (Glc)1 (GlcNAc)4 (LFuc)2 (Cer)1
KEGG glycan G03998

[Properties]
Mass: 2119 (Cer)
Composition: (Gal)4 (GalNAc)1 (Glc)1 (GlcNAc)4 (LFuc)2 (Cer)1

[Cross-references]
CCSD
GlyTouCan: G70480RO
JCGGDB: JCGG-STR030511
